Enzyme: 1-phosphatidylinositol-3-phosphate 5-kinase
EC 2.7.1.150
Class: Transferases > Transferring phosphorus-containing groups > Phosphotransferases with an alcohol group as acceptor
Systematic name: ATP:1-phosphatidyl-1D-myo-inositol-3-phosphate 5-phosphotransferase
Also called: type III PIP kinase; phosphatidylinositol 3-phosphate 5-kinase

Reaction:
ATP + 1-phosphatidyl-1D-myo-inositol 3-phosphate = ADP + 1-phosphatidyl-1D-myo-inositol 3,5-bisphosphate

Reactions in KEGG:
ATP + 1-Phosphatidyl-D-myo-inositol <=> ADP + 1-Phosphatidyl-1D-myo-inositol 5-phosphate (R10951)
ATP + 1-Phosphatidyl-1D-myo-inositol 3-phosphate <=> ADP + 1-Phosphatidyl-1D-myo-inositol 3,5-bisphosphate (R05802)

Substrates:
ATP; 1-phosphatidyl-1D-myo-inositol 3-phosphate

Products:
ADP; 1-phosphatidyl-1D-myo-inositol 3,5-bisphosphate

Pathways:
Inositol phosphate metabolism (map00562)
Metabolic pathways (map01100)

Orthologs:
1-phosphatidylinositol-3-phosphate 5-kinase (PIKFYVE, FAB1, K00921): human PIKFYVE; budding yeast FAB1; Arabidopsis FAB1D, FAB1C, FAB1B, FAB1A

History:
EC 2.7.1.150 created 2002

References:
Cooke FT et al. The stress-activated phosphatidylinositol 3-phosphate 5-kinase Fab1p is essential for vacuole function in S. cerevisiae. Curr Biol 8:1219-22 (1998) PMID:9811604
